Synergistic Mechanisms and Translational Potential of cGAS-STING Pathway Combined with Other Therapies
Demystifying the cGAS-STING pathway: precision regulation in the tumor immune microenvironment. Qingyang Wang, et al. Mol Cancer. 2025;24(NA). PMC12160120, F7

Synergistic Mechanisms and Translational Potential of cGAS-STING Pathway Combined with Other Therapies. (A) Combination with Conventional Therapies: Radiotherapy and chemotherapy enhance antitumor immunity by indirectly activating the cGAS-STING pathway via DNA damage induction. For instance, radiotherapy combined with STING agonists promotes IFN-I secretion and T cell responses, suppresses metastasis, and mitigates adverse effects; Chemotherapeutic agents (e.g., cisplatin, 5-FU) synergize with STING activation to improve antigen presentation efficiency. (B) Combination with Cancer Vaccines: STING agonists serve as vaccine adjuvants by activating dual innate and adaptive immune responses, reshaping the TIME, enhancing vaccine-primed T cell infiltration, and overcoming resistance to PD-1 inhibitors. (C) Combination with ICIs: cGAS-STING signaling converts “cold tumors” into “hot tumors” by upregulating CXCL9/10 and PD-L1 expression, thereby promoting T cell infiltration and synergizing with PD-1/CTLA-4 inhibitors to amplify therapeutic efficacy. (D) Combination with CAR-T cell Therapy: STING activation recruits CAR-T cells to tumors via CXCL9/10 secretion, reverses the immunosuppressive microenvironment, and enhances CAR-T cell expansion and cytotoxicity

Candidate Homo sapiens genes, from OCR of the figure and alias matching: TNF, IRF3, CD28
